A drug

Properties:
  Formula: C16H16N5O7S2. Na
  Exact mass: 477.0389
  Mol weight: 477.45

Efficacy:
  Antibacterial, Cell wall biosynthesis inhibitor

Targets:
  penicillin binding protein

Pathways of the targets:
  Peptidoglycan biosynthesis (ko00550)

Class:
  Antibacterial
  DG01710  beta-Lactam antibiotic
  DG01714  Cephalosporin skeleton group
  DG01488  Cephem
  DG01776  Third-generation cephalosporin
  DG01804  Oxyimino beta-lactam

Name of this drug: Cefotaxime sodium (JP19/USP)
KEGG drug D00919
Also called: Claforan (TN)

Classification:
  Anatomical Therapeutic Chemical (ATC) classification > J ANTIINFECTIVES FOR SYSTEMIC USE > J01 ANTIBACTERIALS FOR SYSTEMIC USE > J01D OTHER BETA-LACTAM ANTIBACTERIALS > J01DD Third-generation cephalosporins > J01DD01 Cefotaxime
  USP drug classification > Antibacterials > Beta-lactam, Cephalosporins > Cefotaxime
  Therapeutic category of drugs in Japan > 6  Agents against pathologic organisms and parasites > 61  Antibiotics > 613  Acting mainly on gram-positive and gram-negative bacteria > 6132  Cephem antibioitics
  Drug groups > Antibacterial > DG01710  beta-Lactam antibiotic > DG01714  Cephalosporin skeleton group > DG01488  Cephem > DG00570  Cefotaxime
  Drug groups > Antibacterial > DG01776  Third-generation cephalosporin > DG00570  Cefotaxime
  Drug groups > Antibacterial > DG01804  Oxyimino beta-lactam > DG00570  Cefotaxime
  Drug classes > Antibacterial > DG01488  Cephem
  Antimicrobials > Antibacterials > Cell wall biosynthesis inhibitor, beta-lactam > Third-generation cephalosporin
  Drugs listed in the Japanese Pharmacopoeia > Chemicals

Comment:
  Same as: C08113
  Therapeutic category: 6132
  ATC code: J01DD01
  Chemical structure group: DG00570
  Product (DG00570): D00919<JP/US>

Cross-references:
  CAS: 64485-93-4
  PubChem: 7847982
  ChEBI: 3498
  LigandBox: D00919
  J-GLOBAL: J19.801C
